Pathway: 1,6-anhydro-N-acetylmuramate degradation
Organism: Nitrobacter winogradskyi (strain ATCC 25391 / DSM 10237 / CIP 104748 / NCIMB 11846 / Nb-255)

Class: Amino-sugar metabolism

Member: Anhydro-N-acetylmuramic acid kinase, gene anmK (Nwi_1667), UniProt Q3SS13, EC 2.7.1.170
  1,6-anhydro-N-acetyl-beta-muramate + ATP + H2O = N-acetyl-D-muramate 6-phosphate + ADP + H(+) [RHEA:24952]
  Evidence for the pathway: by sequence model
